Organism: Escherichia coli K-12
EC: 3.2.1.28

## Function
Involved in catalytic activity. Provides the cells with the ability to utilize trehalose at high osmolarity by splitting it into glucose molecules that can subsequently be taken up by the phosphotransferase-mediated uptake system.

## Reactions catalysed
α,α-trehalose + Water => β-D-Glucose + α-D-Glucose

Enzyme or complex: periplasmic trehalase (Periplasmic trehalase, treA, UniProt P13482)